One subsystem of OptFlux repository model iBP722, a genome-scale metabolic model of an organism that the file does not name: 3 reactions and 1 gene.
The model file names no subsystems; reactions are grouped by the subsystem or pathway that their identifiers have in BiGG, VMH, KEGG or MetaCyc, so a group may be only a fragment of its pathway.

- 1,2-dioctadec-11-enoyl-sn-glycerol 3-phosphate + CTP => Diphosphate + CDP-1,2-dioctadec-11-enoylglycerol in the cytosol. CDP-diacylglycerol synthetase (n-C181) (EC 2.7.7.41), encoded by Asuc_1966.
- 1,2-dihexadec-9-enoyl-sn-glycerol 3-phosphate + CTP => Diphosphate + CDP-1,2-dihexadec-9-enoylglycerol in the cytosol. CDP-diacylglycerol synthetase (n-C161) (EC 2.7.7.41), encoded by Asuc_1966.
- 1,2-dihexadecanoyl-sn-glycerol 3-phosphate + CTP => Diphosphate + CDP-1,2-dihexadecanoylglycerol in the cytosol. CDP-diacylglycerol synthetase (n-C160) (EC 2.7.7.41), encoded by Asuc_1966.

Subsystem: Glycerophospholipid metabolism